A drug

Properties:
- Component: Activated human blood coagulation factor VII, Human blood coagulation factor X

Efficacy:
- Bleeding suppressant, Replenisher (coagulation factor)

Targets:
- F10
- F7a

Pathways of the targets:
- Complement and coagulation cascades (hsa04610)

Networks:
- Coagulation cascade (nt06514)

Name of this drug: Freeze-dried activated human blood coagulation factor VII concentrate containing factor X
KEGG drug D12421
Also called: Byclot (TN)

Classification:
- Anatomical Therapeutic Chemical (ATC) classification > B BLOOD AND BLOOD FORMING ORGANS > B02 ANTIHEMORRHAGICS > B02B VITAMIN K AND OTHER HEMOSTATICS > B02BD Blood coagulation factors > B02BD03 Factor VIII inhibitor bypassing activity
- Therapeutic category of drugs in Japan > 6  Agents against pathologic organisms and parasites > 63  Biological preparations > 634  Human blood preparations > 6343  Plasma preparations
- Target-based classification of drugs > Peptidases and inhibitors > Serine peptidases > Chymotrypsin family > F7a
- Target-based classification of drugs > Peptidases and inhibitors > Serine peptidases > Chymotrypsin family > F10

Comment:
- Therapeutic category: 6343
- ATC code: B02BD03
- Product: D12421<JP>

Cross-references:
- PubChem: 497620834
